N-hexacosanoylglycine (cpd41540) in ModelSEED biochemistry

formula C28H54NO3, charge -1; SMILES CCCCCCCCCCCCCCCCCCCCCCCCCC(=O)NCC(=O)[O-]; InChIKey YIUHXZHKDQGNOC-UHFFFAOYSA-M

Synonyms: (hexacosanoylamino)acetate; N-cerotoylglycinate

ChEBI 87414

Formed in:
- Glycine + hexacosanoate <=> H2O + N-hexacosanoylglycine (rxn52405)
- Glycine + cerotoyl-CoA <=> CoA + H+ + N-hexacosanoylglycine (rxn52835)